MNXR156039: Enoyl-[acyl-carrier-protein] reductase (NADH) ((11Z)-n-C18:1)

Reaction: Trans-3-cis-11-Vacceoyl-[acyl-carrier-protein] (MNXM1094154) + NADH (MNXM10) = Cis-octadec-11-enoyl-[acyl-carrier protein] (n-C18:1) (MNXM89950) + NAD(+) (MNXM8)
Not balanced or not checked.
Compounds:
- Trans-3-cis-11-Vacceoyl-[acyl-carrier-protein] (MNXM1094154; biggM:t2c11vaceACP)
- NADH (MNXM10; chebi:57945), C21H27N7O14P2, charge -2, SMILES NC(=O)C1=CN([C@@H]2O[C@H](COP(=O)([O-])OP(=O)([O-])OC[C@H]3O[C@@H](N4C=NC5=C4N=CN=C5N)[C@H](O)[C@@H]3O)[C@@H](O)[C@H]2O)C=CC1
- Cis-octadec-11-enoyl-[acyl-carrier protein] (n-C18:1) (MNXM89950; biggM:octeACP), C29H53N2O8PS*, charge -1, SMILES [*]OP(=O)([O-])OCC(C)(C)C(O)C(=O)NCCC(=O)NCCSC(=O)CCCCCCCCCCCCCCCC=C
- NAD(+) (MNXM8; chebi:57540), C21H26N7O14P2, charge -1, SMILES NC(=O)C1=CC=C[N+]([C@@H]2O[C@H](COP(=O)([O-])OP(=O)([O-])OC[C@H]3O[C@@H](N4C=NC5=C4N=CN=C5N)[C@H](O)[C@@H]3O)[C@@H](O)[C@H]2O)=C1

The same reaction in each source database:
- BiGG EAR181_h (Enoyl-[acyl-carrier-protein] reductase (NADH) ((11Z)-n-C18:1)): Nicotinamide adenine dinucleotide + Cis-octadec-11-enoyl-[acyl-carrier protein] (n-C18:1) = H+ + Nicotinamide adenine dinucleotide - reduced + Trans-3-cis-11-Vacceoyl-[acyl-carrier-protein]
